NAGA (N-acetylgalactosaminidase, alpha-)
Signalling relations curated in SPIKE. Organism: Homo sapiens.

- Interacts with: NUDT21 (IP) [PMID 16713569]